Distributions of the orthologous gene groups containing duplicate genes that arose through 3R-WGD (shown as gray boxes) in the network diagrams
Temporal pattern of loss/persistence of duplicate genes involved in signal transduction and metabolic pathways after teleost-specific genome duplication. Yukuto Sato, et al. BMC Evol Biol. 2009;9:127-127. PMC2702319, F4

Distributions of the orthologous gene groups containing duplicate genes that arose through 3R-WGD (shown as gray boxes) in the network diagrams. Panels A-D: long-term potentiation (LTP), taste transduction (TT), olfactory transduction (OT), and tricarboxylic acid cycle (TCA), respectively. White boxes denote orthologous gene groups with no 3R-WGD-derived duplicates (1:1 orthologous relationship between tetrapods and teleosts). Dashed boxes denote gene groups in which no clear orthologous relationship was identified between tetrapods and teleosts. The network schemes of the LTP, TT, OT, and TCA are based on knowledge in human summarized in KEGG pathway database [].

Possible Homo sapiens genes, matched automatically to the figure's text: CAMK4, CS, ACLY, CLYBL, FH, OGDH, DLST, DLD
